PFY1 (SGD:S000005648)
Organism: Saccharomyces cerevisiae S288C
Type: Gene Ontology causal activity model

Annotated activities:
- PFY1 has actin monomer binding [direct assay: PMID 10953013]
- PFY1 acts in mitotic actomyosin contractile ring assembly [mutant phenotype: PMID 12419188]
- PFY1 acts in positive regulation of formin-nucleated actin cable assembly [mutant phenotype: PMID 12134165]
- PFY1 acts in intracellular transport [genetic interaction: PMID 9720869]
- PFY1 has phosphatidylinositol-4,5-bisphosphate binding [mutant phenotype: PMID 8247001]
- PFY1 has proline-rich region binding [mutant phenotype: PMID 8247001]
- PFY1 has protein sequestering activity [direct assay: PMID 10953013]
Other statements:
- PFY1 (located in cytosol) [direct assay: PMID 7592954]